MNXR123761: reaction in the MetaNetX namespace

Reaction: lipoxin B4 = (5S,7E,9E,11Z,13E,15S)-15-hydroperoxy-5-hydroxyicosa-7,9,11,13-tetraenoate
Mass and charge balanced.
Compounds:
- lipoxin B4 (MNXM727336; chebi:67031), C20H31O5, charge -1, SMILES CCCCC[C@H](O)[C@H](O)/C=C/C=C/C=C\C=C\[C@@H](O)CCCC(=O)[O-]
- (5S,7E,9E,11Z,13E,15S)-15-hydroperoxy-5-hydroxyicosa-7,9,11,13-tetraenoate (MNXM819441; metacycM:CPD-22257), C20H31O5, charge -1, SMILES CCCCC[C@@H](/C=C/C=C\C=C\C=C\C[C@@H](O)CCCC(=O)[O-])OO

The same reaction in each source database:
- MetaCyc RXN66-492: (5S,7E,9E,11Z,13E,15S)-15-hydroperoxy-5-hydroxyicosa-7,9,11,13-tetraenoate => lipoxin B4
